kaempferol-3-O-rutinoside
Mus musculus, Comparative Toxicogenomics Database, MeSH C492687

Kaempferol-3-O-rutinoside results in decreased expression of protein:
- Cebpa, Pparg (PMID 26901177)

Interactions in context:
- [kaempferol-3-O-rutinoside co-treated with VEGFC protein] inhibits the reaction [Lipopolysaccharides results in increased expression of CDC42 mRNA] (PMID 33157413)
- kaempferol-3-O-rutinoside inhibits the reaction [Oxidopamine results in increased secretion of IL1B protein] (PMID 33182332)
- [kaempferol-3-O-rutinoside co-treated with VEGFC protein] inhibits the reaction [Lipopolysaccharides results in increased secretion of IL6 protein] (PMID 33157413)
- kaempferol-3-O-rutinoside promotes the reaction [VEGFC protein inhibits the reaction [Lipopolysaccharides results in increased secretion of IL6 protein]] (PMID 33157413)
- [kaempferol-3-O-rutinoside co-treated with VEGFC protein] inhibits the reaction [Lipopolysaccharides results in increased expression of MMP2 mRNA] (PMID 33157413)
- kaempferol-3-O-rutinoside promotes the reaction [VEGFC protein inhibits the reaction [Lipopolysaccharides results in increased expression of MMP2 mRNA]] (PMID 33157413)
- [kaempferol-3-O-rutinoside co-treated with VEGFC protein] inhibits the reaction [Lipopolysaccharides results in increased phosphorylation of NFKBIA protein] (PMID 33157413)
- [kaempferol-3-O-rutinoside co-treated with VEGFC protein] inhibits the reaction [Lipopolysaccharides results in increased expression of NOS2 protein] (PMID 33157413)
- [kaempferol-3-O-rutinoside co-treated with VEGFC protein] inhibits the reaction [Lipopolysaccharides results in increased expression of PTGS2 protein] (PMID 33157413)
- [kaempferol-3-O-rutinoside co-treated with VEGFC protein] inhibits the reaction [Lipopolysaccharides results in increased expression of and affects the localization of RELA protein] (PMID 33157413)
- kaempferol-3-O-rutinoside inhibits the reaction [Palmitic Acid results in decreased expression of SIRT1 protein] (PMID 36223844)
- kaempferol-3-O-rutinoside inhibits the reaction [Palmitic Acid results in decreased localization of SLC2A4 protein] (PMID 36223844)
- [kaempferol-3-O-rutinoside co-treated with VEGFC protein] inhibits the reaction [Lipopolysaccharides results in increased secretion of TNF protein] (PMID 33157413)
- kaempferol-3-O-rutinoside promotes the reaction [VEGFC protein inhibits the reaction [Lipopolysaccharides results in increased secretion of TNF protein]] (PMID 33157413)

Effects on cell and tissue processes:
- [kaempferol-3-O-rutinoside co-treated with VEGFC protein] inhibits the reaction [Lipopolysaccharides results in increased cell migration], in RAW 264.7 Cells (PMID 33157413)
- kaempferol-3-O-rutinoside promotes the reaction [VEGFC protein inhibits the reaction [Lipopolysaccharides results in increased cell migration]], in RAW 264.7 Cells (PMID 33157413)
- kaempferol-3-O-rutinoside results in increased negative regulation of fat cell differentiation, in 3T3-L1 Cells (PMID 26901177)
- kaempferol-3-O-rutinoside results in increased negative regulation of fatty acid transport, in Muscle, Skeletal, Muscle Fibers, Skeletal, Cell Line (PMID 36223844)
- kaempferol-3-O-rutinoside inhibits the reaction [Oxidopamine results in increased positive regulation of apoptotic process], in Brain, Astrocytes, Neurons, Cells, Cultured (PMID 33182332)
- kaempferol-3-O-rutinoside results in increased positive regulation of cellular response to insulin stimulus, in Muscle, Skeletal, Muscle Fibers, Skeletal, Cell Line (PMID 36223844)
- [kaempferol-3-O-rutinoside results in increased positive regulation of glucose import] which results in increased positive regulation of cellular response to insulin stimulus, in Muscle, Skeletal, Muscle Fibers, Skeletal, Cell Line (PMID 36223844)
- SIRT1 promotes the reaction [[kaempferol-3-O-rutinoside results in increased positive regulation of glucose import] which results in increased positive regulation of cellular response to insulin stimulus], in Muscle, Skeletal, Muscle Fibers, Skeletal, Cell Line (PMID 36223844)
- kaempferol-3-O-rutinoside results in increased positive regulation of glucose import, in Muscle, Skeletal, Muscle Fibers, Skeletal, Cell Line (PMID 36223844)
- kaempferol-3-O-rutinoside inhibits the reaction [lipopolysaccharide, E coli O55-B5 results in increased positive regulation of nitric oxide biosynthetic process], in RAW 264.7 Cells (PMID 18448292)
